The violacein biosynthetic pathway
Expression-level optimization of a multi-enzyme pathway in the absence of a high-throughput assay. Michael E. Lee, et al. Nucleic Acids Res. 2013 Dec;41(22):10668-10678. PMC3905865, F3

The violacein biosynthetic pathway. Violacein is synthesized through five enzymatic steps and one non-enzymatic reaction from two molecules of tryptophan. Side-products detectable by HPLC after expression in yeast include deoxyviolacein, proviolacein, and prodeoxyviolacein. Additional side-products (in gray) deoxychromoviridans, chromoviridans, and oxychromoviridans are reported in the literature but are not produced in significant quantities in our strain; the precise mechanism of the reaction forming these products is still uncertain. See Supplementary Figure S8 for a detailed pathway with molecule structures.
